A drug

[Properties]
  Formula: C11H13NO2
  Exact mass: 191.0946
  Mol weight: 191.23

[Efficacy]
  Antidepressant

The drug described above: Fenmetramide (USAN/INN)
KEGG drug D04153

[Cross-references]
  CAS: 5588-29-4
  PubChem: 47206100
  LigandBox: D04153
  NIKKAJI: J8.015B
